# tRNA Splicing Ligase Complex

Organism: Homo sapiens
Source: CORUM
Cell line: HeLa cells
Purification: coimmunoprecipitation; molecular sieving
Reference: PMID 21311021

Subunits (5):
- TSLIG3B (tRNA splicing ligase complex subunit 3B): Protein FAM98B
- TSLIG2 (tRNA splicing ligase complex subunit 2): Ashwin
- RTCB (RNA 2',3'-cyclic phosphate and 5'-OH ligase): RNA-splicing ligase RtcB homolog
- RTRAF (RNA transcription, translation and transport factor): RNA transcription, translation and transport factor protein
- DDX1 (DEAD-box helicase 1): ATP-dependent RNA helicase DDX1

Functions: RNA splicing, via endonucleolytic cleavage and ligation; tRNA-splicing ligase complex
